MNXR154985: Production of 3-Hydroxytetradeca Dienoyl Carnitine

Reaction: 3-Hydroxy Trans5,8Tetradecadienoyl Carnitine + CoA = (R)-carnitine + 3-Hydroxy Trans5,8Tetradecadienoyl Coenzyme A
Not balanced or not checked.
Compounds:
- 3-Hydroxy Trans5,8Tetradecadienoyl Carnitine (MNXM1091939; biggM:3ttetddcoacrn)
- CoA (MNXM727276; chebi:57287), C21H32N7O16P3S, charge -4, SMILES CC(C)(COP(=O)([O-])OP(=O)([O-])OC[C@H]1O[C@@H](N2C=NC3=C2N=CN=C3N)[C@H](O)[C@@H]1OP(=O)([O-])[O-])[C@@H](O)C(=O)NCCC(=O)NCCS
- (R)-carnitine (MNXM1105737; chebi:16347), C7H15NO3, charge 0, SMILES C[N+](C)(C)C[C@H](O)CC(=O)[O-]
- 3-Hydroxy Trans5,8Tetradecadienoyl Coenzyme A (MNXM744446; biggM:3ttetddcoa), C35H54N7O18P3S, charge -4, SMILES CCCCC/C=C/C/C=C/CC(O)CC(=O)SCCNC(=O)CCNC(=O)[C@H](O)C(C)(C)COP(=O)([O-])OP(=O)([O-])OC[C@H]1O[C@@H](N2C=NC3=C2N=CN=C3N)[C@H](O)[C@@H]1OP(=O)([O-])[O-]

The same reaction in each source database:
- BiGG C142OHc (Production of 3-Hydroxytetradeca Dienoyl Carnitine): Coenzyme A + 3-Hydroxy Trans5,8Tetradecadienoyl Carnitine = L-Carnitine + 3-Hydroxy Trans5,8Tetradecadienoyl Coenzyme A
